KLHL9: pathway-derived functional interactions
Reactome functional interaction network. Organism: Homo sapiens.

KLHL9 is acted on by [catalysis] COPS2, COPS3, COPS4, COPS5, COPS6, COPS7A, COPS7B, COPS8, GPS1.
KLHL9 is functionally linked, without direction, to [same complex, shared input] AURKB, BIRC5, CAND1, CCDC22, CDCA8, COMMD1, INCENP, NEDD8, UBE2M.
KLHL9 is functionally linked, without direction, to [same complex] CUL3, KLHL13, RBX1.
KLHL9 is functionally linked, without direction, to [shared input] PSMA3.